Organism: Burkholderia ambifaria (strain MC40-6)

Sub-pathway: heme O from protoheme
Step 1 of 1: Protoheme IX farnesyltransferase, gene ctaB (BamMC406_2754), UniProt B1YN86, EC 2.5.1.141
  heme b + (2E,6E)-farnesyl diphosphate + H2O = Fe(II)-heme o + diphosphate [RHEA:28070]
  Location: Cell inner membrane; Multi-pass membrane protein
  Evidence for the pathway: by sequence model

Pathway: heme O biosynthesis (porphyrin-containing compound metabolism) in Burkholderia ambifaria (strain MC40-6).
